SynGO synapse annotation of Npy2r
Organism: Rattus norvegicus
Type: Gene Ontology causal activity model
Rationale: Figure 9: Immunoelectron microscopy demonstrate localisation of NPYR1 on dense-core vesicles. (thin black arrows mark the immunoreaction product, while DCVs are separately labelled) The paper comments on specificity tests for the antibody used against NPYR1 by staining it on WT and NPY KO mice. However, the data wasn't shown. The rabbit NPY antibody was produced referred from Stanic et al., 2011. (PMID 21452195) The term 'presynapse' was used instead of 'neuronal dense core vesicle' because the paper fails to colocalize NPY2R immunoreaction product with DCVs.. Experimental description: male Sprague-Dawley rats were used
Gene products: Npy2r

Annotated activities:
1. activity of Npy2r [electron microscopy, immunodetection assay: PMID 29775703]
   occurs in: presynapse (part of brainstem) [PMID 29775703]